Reaction: 2 Reduced glutathione + L-Cystine <-> 2 L-Cysteine + Oxidized glutathione (SABIO-RK)
Pathways: Cysteine and methionine metabolism; Metabolic pathways
KEGG Reaction: R01113